Zbtb18 (MGI:MGI:1353609)
Organism: Mus musculus
Type: Gene Ontology causal activity model

Annotated activities:
- Zbtb18 acts causally upstream of or within cerebellum development [mutant phenotype: PMID 19409883]
- Zbtb18 acts causally upstream of or within regulation of cell division [mutant phenotype: PMID 19409883]
- Zbtb18 acts causally upstream of or within hippocampus development [mutant phenotype: PMID 19409883]
- Zbtb18 acts causally upstream of or within neuron development [mutant phenotype: PMID 19409883]
- Zbtb18 acts causally upstream of or within negative regulation of transcription by RNA polymerase II [direct assay: PMID 18262495]
- Zbtb18 acts causally upstream of or within cerebral cortex development [mutant phenotype: PMID 19409883]
- Zbtb18 acts causally upstream of or within in utero embryonic development [mutant phenotype: PMID 19409883]
- Zbtb18 acts causally upstream of or within homeostasis of number of cells (acts on population of neuron) [mutant phenotype: PMID 19409883]
Other statements:
- Zbtb18 (located in nucleus) [direct assay: PMID 19409883]